erb-b2 receptor tyrosine kinase 3
Class: catalytic receptor
Family: Type I RTKs: ErbB (epidermal growth factor) receptor family
Genes: human ERBB3; mouse Erbb3; rat Erbb3

Ligands:
1. Endogenous: neuregulin-1 [NRG1] (pKd 8.9; human; NRG-1β; PMID 9305636)
2. Endogenous: neuregulin-1 [NRG1] (non-selective; pIC50 9.3; human; NRG-1α; PMID 10214951)
3. Endogenous: neuregulin-2 [NRG2] (non-selective; human)
4. Approved drug: izalontamab brengitecan (antibody, binding, selective; human)
5. Approved drug: zenocutuzumab (antibody, antagonist; pEC50 10.5; human; PMID 29763625)
6. MM-111 (antibody, binding, selective; pKd 7.8; human; PMID 22248472)
7. elgemtumab (antibody, binding, selective; pKd 10.6-11.4; human)
8. istiratumab (antibody, binding, selective; pKd 9.0; human; PMID 24282274)
9. patritumab deruxtecan (antibody, binding; pKd 8.5-9.0; human; PMID 21304271)
10. seribantumab (antibody, binding, selective; pKd 9.1; human; PMID 19567914)
11. TX2-121-1 (inhibitor, inhibition, selective; pIC50 7.3; human; PMID 26094118)
12. sapitinib (inhibitor, inhibition; pIC50 8.4; human; PMID 24900741)
13. TX1-85-1 (binding, selective; pIC50 7.6; human; PMID 26094118)
14. neuregulin-1 [NRG1] (pIC50 8.3; human; NRG-1β; PMID 10214951)